MNXR119081: reaction in the MetaNetX namespace

Reaction: diphosphate + Aurachin D = (2E,6E)-farnesyl diphosphate + 2-Methyl-4-quinolinol
Mass and charge balanced.
Compounds:
- diphosphate (MNXM11; chebi:33019), HO7P2, charge -3, SMILES [H]OP(=O)([O-])OP(=O)([O-])[O-]
- Aurachin D (MNXM43005; chebi:2921), C25H33NO, charge 0, SMILES CC(C)=CCC/C(C)=C/CC/C(C)=C/CC1=C(C)NC2=C(C=CC=C2)C1=O
- (2E,6E)-farnesyl diphosphate (MNXM1363833; chebi:175763), C15H25O7P2, charge -3, SMILES CC(C)=CCC/C(C)=C/CC/C(C)=C/COP(=O)([O-])OP(=O)([O-])[O-]
- 2-Methyl-4-quinolinol (MNXM147732; chebi:194391), C10H9NO, charge 0, SMILES CC1=CC(=O)C2=C(C=CC=C2)N1
EC numbers: 2.5.1; 2.5.1.-

The same reaction in each source database:
- KEGG R12050: 2-Methylquinolin-4-ol + trans,trans-Farnesyl diphosphate <=> Aurachin D + Diphosphate
- MetaCyc RXN-15022: (2E,6E)-farnesyl diphosphate + 2-methyl-4-hydroxyquinoline => aurachin D + diphosphate
- ModelSEED rxn47259: Farnesyldiphosphate + 2-methyl-4-hydroxyquinoline = PPi + H+ + Aurachin D
